The Uncharacterized 7 TMS Archaeal/Bacterial Protein (7-ABP) Family (TC 9.B.151)
============================================================

Transporter Classification Database family. Class 9: Incompletely Characterized Transport Systems; subclass 9.B: Putative transport proteins.

The 7-ABP family consists of proteins from archaea and bacteria which may be a member of the Rhodopsin Superfamily. Most members appear to be from thermophilic organisms. No member of this small family has been characterized.